Pathway: L-lysine biosynthesis via DAP pathway
Organism: Geobacter sulfurreducens (strain ATCC 51573 / DSM 12127 / PCA)

Class: Amino-acid biosynthesis

Sub-pathway: (S)-tetrahydrodipicolinate from L-aspartate
Step 3 of 4: 4-hydroxy-tetrahydrodipicolinate synthase, gene dapA (GSU0159), UniProt Q74GT6, EC 4.3.3.7
  L-aspartate 4-semialdehyde + pyruvate = (2S,4S)-4-hydroxy-2,3,4,5-tetrahydrodipicolinate + H2O + H(+) [RHEA:34171]
  Location: Cytoplasm
  Function: Catalyzes the condensation of (S)-aspartate-beta-semialdehyde [(S)-ASA] and pyruvate to 4-hydroxy-tetrahydrodipicolinate (HTPA).
  Evidence for the pathway: by sequence model
Step 4 of 4: 4-hydroxy-tetrahydrodipicolinate reductase, gene dapB (GSU0160), UniProt Q74GT5, EC 1.17.1.8
  (S)-2,3,4,5-tetrahydrodipicolinate + NAD(+) + H2O = (2S,4S)-4-hydroxy-2,3,4,5-tetrahydrodipicolinate + NADH + H(+) [RHEA:35323]
  (S)-2,3,4,5-tetrahydrodipicolinate + NADP(+) + H2O = (2S,4S)-4-hydroxy-2,3,4,5-tetrahydrodipicolinate + NADPH + H(+) [RHEA:35331]
  Location: Cytoplasm
  Function: Catalyzes the conversion of 4-hydroxy-tetrahydrodipicolinate (HTPA) to tetrahydrodipicolinate.
  Evidence for the pathway: by sequence model

Sub-pathway: LL-2,6-diaminopimelate from (S)-tetrahydrodipicolinate (aminotransferase route)
Step 1 of 1: LL-diaminopimelate aminotransferase, gene dapL (GSU0162), UniProt Q74GT3, EC 2.6.1.83
  (2S,6S)-2,6-diaminopimelate + 2-oxoglutarate = (S)-2,3,4,5-tetrahydrodipicolinate + L-glutamate + H2O + H(+) [RHEA:23988]
  Cofactors: pyridoxal 5'-phosphate
  Evidence for the pathway: by sequence model
